Reaction: Reduced glutathione + Glutathionylated RNase A <-> Oxidized glutathione + RNase A (SABIO-RK)

Homo sapiens: protein-disulfide reductase (glutathione) (EC 1.8.4.2), GLRX (P35754). Source: Human mitochondrial glutaredoxin reduces S-glutathionylated proteins with high affinity accepting electrons from either glutathione or thioredoxin reductase (PMID 14676218).
  - Glutathionylated RNase A + Reduced glutathione => RNase A + Oxidized glutathione; recombinant; pH 7; kcat/Km(Glutathionylated RNase A) 1.66e+12 M^-1 s^-1, kcat 6.79 s^-1, concentration(Reduced glutathione) 0.001 M, Km(Glutathionylated RNase A) 4.1e-06 M, concentration(Glutathionylated RNase A) 2.5e-07 to 8e-06 M, concentration(unknown compound) 2e-08 to 4e-08 M
  - Reduced glutathione + Glutathionylated RNase A => RNase A + Oxidized glutathione
Homo sapiens: protein-disulfide reductase (glutathione) (EC 1.8.4.2), GLRX2 (Q9NS18). Source: Human mitochondrial glutaredoxin reduces S-glutathionylated proteins with high affinity accepting electrons from either glutathione or thioredoxin reductase (PMID 14676218).
  - Glutathionylated RNase A + Reduced glutathione => RNase A + Oxidized glutathione; recombinant; pH 7; kcat/Km(Glutathionylated RNase A) 2.46e+12 M^-1 s^-1, concentration(Reduced glutathione) 0.001 M, concentration(Glutathionylated RNase A) 2.5e-07 to 8e-06 M, kcat 1.89 s^-1, Km(Glutathionylated RNase A) 7.7e-07 M, concentration(unknown compound) 2e-08 to 4e-08 M
  - Reduced glutathione + Glutathionylated RNase A => Oxidized glutathione + RNase A